A lipid-related gene of Homo sapiens (LIPID MAPS Proteome Database).

EC Number: 3.1.2.1
Catalytic Activity: Acetyl-CoA + H(2)O = CoA + acetate.
Enzyme Regulation: Inhibited by ADP. Active in the presence of ATP.
Function: Hydrolyzes acetyl-CoA to acetate and CoA.
Pathway: Carbohydrate metabolism; pyruvate metabolism.
Similarity: Contains 1 START domain. {ECO
Similarity: Contains 2 acyl coenzyme A hydrolase domains.
Subcellular Location: Cytoplasm .
Subunit: Homodimer or homotetramer.
KEGG pathways: Pyruvate metabolism
GO function: ATP binding (IEA); acetyl-CoA hydrolase activity (ISS); carboxylic ester hydrolase activity (IEA); lipid binding (IEA)
GO process: acetyl-CoA metabolic process (IEA); acyl-CoA metabolic process (ISS); fatty acid metabolic process (IEA); pyruvate metabolic process (IEA)
GO component: cytosol (ISS)
Domains: HotDog domain; START-like domain; START_lipid-bd_dom; Thioesterase superfamily

This is ACOT12, acyl-CoA thioesterase 12 (Homo sapiens).